Novel ferroptosis-targeted therapeutic strategy by combination of melatonin and zileuton
Synergistic Renoprotective Effect of Melatonin and Zileuton by Inhibition of Ferroptosis via the AKT/mTOR/NRF2 Signaling in Kidney Injury and Fibrosis. Kyung Hee Jung, et al. Biomol Ther (Seoul). 2023 Nov 1;31(6). PMC10616517, F6

Schematic diagram of the novel ferroptosis-targeted therapeutic strategy by combination of melatonin and zileuton. The scheme shows that the combination of melatonin and zileuton increases cell survival by inhibiting the ferroptosis signaling pathway in renal injury

Text mining of the figure suggests these Homo sapiens genes: HMOX1, ALOX5, AKT1, AKT2, AKT3, GABPA, NFE2L2, GPX4
